Alpha-ribazole biosynthesis in Chlorobium phaeovibrioides (strain DSM 265 / 1930) (Prosthecochloris vibrioformis (strain DSM 265))

Class: Nucleoside biosynthesis

Sub-pathway: alpha-ribazole from 5,6-dimethylbenzimidazole
Step 1 of 2: Nicotinate-nucleotide--dimethylbenzimidazole phosphoribosyltransferase, gene cobT (Cvib_0822), UniProt A4SEC8, EC 2.4.2.21
  5,6-dimethylbenzimidazole + nicotinate beta-D-ribonucleotide = alpha-ribazole 5'-phosphate + nicotinate + H(+) [RHEA:11196]
  Evidence for the pathway: by sequence model
